Ppip5k1 (MGI:MGI:2443281)
Organism: Mus musculus
Type: Gene Ontology causal activity model

Annotated activities:
- Ppip5k1 has 5-diphosphoinositol pentakisphosphate 1-kinase activity [PMID 17690096]
- Ppip5k1 has inositol hexakisphosphate kinase activity [PMID 17690096]
Other statements:
- Ppip5k1 (located in cytosol) [PMID 17690096]